Irbesartan Action Pathway
Source: PathBank, through Pathway Commons. Organism: Homo sapiens.
Genes (6): ACE, AGTR1, GNAQ, GNB1, GNG2, REN
Small molecules (2): Angiotensin I; Ile(5)-angiotensin II
These relations were computed from reaction records, so a cited paper may support only one of the underlying steps.

Binary relations derived from the pathway's reactions:
REN catalyses a step that precedes the step catalysed by ACE.
Angiotensin I is consumed under control of ACE.
Angiotensin I is used to produce Ile(5)-angiotensin II.
ACE controls production of Ile(5)-angiotensin II.
REN controls production of Angiotensin I.
Found in complexes with one another: AGTR1, GNAQ, GNB1, GNG2 [PMID 7972043, 9238069, 10518015, 14734786, 15004227, 15782186 and 4 more].
AGTR1 interacts with GNAQ [PMID 17498700]; GNB1, GNG2.
GNAQ interacts with GNB1 [PMID 26344197, 33961781, 35271311]; GNG2 [PMID 33961781].
GNB1 interacts with GNG2 [PMID 7972043, 9238069, 9789084, 10339615, 10518015, 10744734 and 25 more].